PTX and apoptosis receptor pathway suppress
Premature ovarian insufficiency restoration after chemotherapy: current achievements and future prospects on its treatment or management. Hamideh Aboutalebi, et al. J Ovarian Res. 2025;18(NA). PMC12312501, F5

PTX and apoptosis receptor pathway suppress. PTX blocks the apoptosis process from the cell receptor pathway by α-TNF inhibition

Text mining of the figure suggests these Homo sapiens genes: FAS, BCL2, BIK, MEI1, BAX, BAD
